Pathway: tRNA-queuosine biosynthesis
Organism: Streptococcus pyogenes serotype M3 (strain SSI-1)

Class: tRNA modification

Member: S-adenosylmethionine:tRNA ribosyltransferase-isomerase, gene queA (SPs0797), UniProt P0DD77, EC 2.4.99.17
  7-aminomethyl-7-carbaguanosine(34) in tRNA + S-adenosyl-L-methionine = epoxyqueuosine(34) in tRNA + adenine + L-methionine + 2 H(+) [RHEA:32155]
  Location: Cytoplasm
  Evidence for the pathway: by sequence model
Member: Queuine tRNA-ribosyltransferase, gene tgt (SPs0154), UniProt P0DF87, EC 2.4.2.29
  7-aminomethyl-7-carbaguanine + guanosine(34) in tRNA = 7-aminomethyl-7-carbaguanosine(34) in tRNA + guanine [RHEA:24104]
  Cofactors: Zn(2+)
  Evidence for the pathway: by sequence model
